MNXR206604: reaction in the MetaNetX namespace

Reaction: (2E,8Z)-tetradecadienoyl-CoA (MNXM1413007) + H2O (WATER) = (3S)-3-Hydroxy-Cis-8-Tetradecenoyl Coenzyme A (MNXM744488)
Mass and charge balanced.

The same reaction in each source database:
- VMH RE3004M: Water + trans-2-cis-8-tetradecadienoyl-CoA => (3S)-3-hydroxy-cis-8-tetradecenoyl-CoA
